# caspase recruitment domain-containing protein 10
KEGG ortholog K20912
Symbol: CARD10

Pathways
  NF-kappa B signaling pathway (map04064)

Diseases
  Disorders of adaptive immunity (H02526)

Genes in model organisms
  Homo sapiens (human): CARD10
  Mus musculus (house mouse): Card10
  Rattus norvegicus (rat): Card10
  Danio rerio (zebrafish): zmp:0000000896

References
  Wang L et al. Card10 is a novel caspase recruitment domain/membrane-associated guanylate kinase family member that interacts with BCL10 and activates NF-kappa B. J Biol Chem 276:21405-9 (2001) doi:10.1074/jbc.M102488200
